RAG1-RAG2 tetramer
Homo sapiens, CORUM

Functions: DNA recombination
Purification: affinity chromatography technology
Reference: PMID 10373515

Subunits (2):
- RAG1 (recombination activating 1): V(D)J recombination-activating protein 1; 2 copies
- RAG2 (recombination activating 2): V(D)J recombination-activating protein 2; 2 copies
